MNXR124056: CAMP exchange

Reaction: 3',5'-cyclic AMP (MNXM243) [side 1] = 3',5'-cyclic AMP (MNXM243) [side 2]
Mass and charge balanced. Transport between compartments.

The same reaction in each source database:
- BiGG EX_camp_e (CAMP exchange): CAMP C10H11N5O6P [model boundary] = CAMP C10H11N5O6P [extracellular]
- BiGG HMR_8086 (HMR 8086): CAMP C10H11N5O6P [Golgi] = CAMP C10H11N5O6P [cytosol]
- MetaCyc TRANS-RXN0-564: cyclic-AMP [inside] <=> cyclic-AMP [outside]
- Rhea 76223: 3',5'-cyclic AMP(in) = 3',5'-cyclic AMP(out)
- ModelSEED rxn29322 (TRANS-RXNAVI-26378.ce.brachyexp.CAMP_CAMP): cAMP [outside] = cAMP [inside]
- VMH HMR_8086: 3,5-cyclic AMP(1-) [cytosol] => 3,5-cyclic AMP(1-) [Golgi]
